MNXR160117: O-antigen group O:8 polymerase yielding a long O antigen chain length (25 repeat units)

Reaction: Periplasmic O antigen group O:8 polysaccharide with a long chain length (25 repeat units) (MNXM1092411) + 24 undecaprenyl diphosphate (MNXM1364680) = 25 Periplasmic O antigen group O:8 repeat unit on undecaprenyl diphosphate carrier (MNXM1094347)
Not balanced or not checked.

The same reaction in each source database:
- BiGG OA8PL (O-antigen group O:8 polymerase yielding a long O antigen chain length (25 repeat units)): 24 Undecaprenyl diphosphate + Periplasmic O antigen group O:8 polysaccharide with a long chain length (25 repeat units) = 25 Periplasmic O antigen group O:8 repeat unit on undecaprenyl diphosphate carrier
